ASMT (Homo sapiens): relations recorded in HumanCyc
The pairs below are inferred automatically from reactions and complexes. Any citations are for those, not for the pair itself.

ASMT catalyses a step that follows the step catalysed by MAT1A [PMID 7989373, 8397829, 8574683, 9175157, 10514445, 10644686 and 2 more]; MAT2A [PMID 7989373, 8397829, 8574683, 9175157, 10514445, 10644686 and 2 more]; MAT2B [PMID 7989373, 8397829, 8574683, 9175157, 10514445, 10644686 and 2 more].
ASMT catalyses a step that precedes the step catalysed by AHCY [PMID 2596825, 7989373, 8397829, 8574683, 9586999, 12590576 and 3 more]; AHCYL1 [PMID 20688166]; AHCYL2 [PMID 20688166].